Compound: Argentine
KEGG compound C10753

Properties:
- Formula: C23H26N4O3
- Exact mass: 406.2005
- Mol weight: 406.48

Classification:
- Phytochemical compounds > Alkaloids > Alkaloids derived from lysine > Quinolizidine alkaloids

Cross-references:
- CAS: 37551-61-4
- PubChem: 12936
- ChEBI: 2819
- KNApSAcK: C00002210
- NIKKAJI: J2.775.777D
